Organism: Homo sapiens
Category: Metabolite Pathway / Disease

## Summary
2-Methyl-3-hydroxybutyryl CoA dehydrogenase deficiency (Hydroxyl-CoA dehydrogenase deficiency; MHBD) is a rare inborn disease of metabolism caused by a mutation in the HSD17B10 gene which codes for 3-hydroxyacyl-CoA dehydrogenase type-2. A deficiency in this enzyme results in accumulation of L-lactic acid in blood, spinal fluid, and urine; 2-ethylhydracrylic acid, 2-methyl-3-hydroxybutyric acid, and tiglylglycine in urine. Symptoms include cerebal atrophy, motor and mental retardation, overactivity and behavior issues, seizures and progressive neurological defects leading to early death. Treatment includes a high carbohydrate and low protein diet.

## Reactions
1. Oxoglutaric acid + L-Leucine => Ketoleucine + L-Glutamic acid; catalysed by Branched-chain-amino-acid aminotransferase, cytosolic (BCAT1); EC 2.6.1.42; in Cytosol
2. 3-Hydroxyisovaleryl-CoA => Water + 3-Methylcrotonyl-CoA; catalysed by Enoyl-CoA hydratase, mitochondrial (ECHS1); EC 4.2.1.17; in Mitochondrion
3. Oxoglutaric acid + L-Valine => α-Ketoisovaleric acid + L-Glutamic acid; catalysed by Branched-chain-amino-acid aminotransferase, cytosolic (BCAT1); EC 2.6.1.42; in Cytosol
4. Oxoglutaric acid + L-Isoleucine => 3-Methyl-2-oxovaleric acid + L-Glutamic acid; catalysed by Branched-chain-amino-acid aminotransferase, cytosolic (BCAT1); EC 2.6.1.42; in Cytosol
5. Oxoglutaric acid + (S)-beta-Aminoisobutyric acid <=> L-Glutamic acid + (S)-Methylmalonic acid semialdehyde; catalysed by 4-aminobutyrate aminotransferase, mitochondrial (ABAT); in Mitochondrion
6. NAD + Water + (S)-Methylmalonic acid semialdehyde + Coenzyme A => Propionyl-CoA + Hydrogen carbonate + NADH; catalysed by Methylmalonate-semialdehyde dehydrogenase [acylating], mitochondrial (ALDH6A1); in Mitochondrion
7. Adenosine triphosphate + 3-Methylcrotonyl-CoA + Hydrogen carbonate => 3-Methylglutaconyl-CoA + Adenosine diphosphate; catalysed by Methylcrotonoyl-CoA carboxylase beta chain, mitochondrial (MCCC2), Methylcrotonoyl-CoA carboxylase subunit alpha, mitochondrial (MCCC1); EC 6.4.1.4; in Cytosol
8. Water + 3-Methylglutaconyl-CoA => 3-Hydroxy-3-methylglutaryl-CoA; catalysed by Methylglutaconyl-CoA hydratase, mitochondrial (AUH); EC 4.2.1.18; in Mitochondrion
9. 3-Hydroxy-3-methylglutaryl-CoA => Acetyl-CoA; catalysed by Hydroxymethylglutaryl-CoA lyase, mitochondrial (HMGCL); EC 4.1.3.4; in Mitochondrion
10. 2 Acetyl-CoA => Acetoacetyl-CoA + Coenzyme A; catalysed by Acetyl-CoA acetyltransferase, mitochondrial (ACAT1); EC 2.3.1.9; in Mitochondrion
11. Acetoacetyl-CoA + Water + Acetyl-CoA => Coenzyme A + 3-Hydroxy-3-methylglutaryl-CoA; catalysed by Hydroxymethylglutaryl-CoA synthase, mitochondrial (HMGCS2); EC 2.3.3.10; in Mitochondrion
12. 3-Hydroxy-3-methylglutaryl-CoA => Acetoacetic acid; catalysed by Hydroxymethylglutaryl-CoA lyase, mitochondrial (HMGCL); EC 4.1.3.4; in Mitochondrial Matrix
13. Adenosine triphosphate + Propionyl-CoA + Hydrogen carbonate => S-Methylmalonyl-CoA + Adenosine diphosphate + Phosphate; catalysed by Propionyl-CoA carboxylase beta chain, mitochondrial (PCCB), Propionyl-CoA carboxylase alpha chain, mitochondrial (PCCA); EC 6.4.1.3; in Mitochondrion
14. S-Methylmalonyl-CoA => R-Methylmalonyl-CoA; in Mitochondrion
15. R-Methylmalonyl-CoA => Succinyl-CoA; in Mitochondrion
16. Succinyl-CoA + Acetoacetic acid => Acetoacetyl-CoA + Succinic acid; catalysed by Succinyl-CoA:3-ketoacid coenzyme A transferase 1, mitochondrial (OXCT1); EC 2.8.3.5; in Mitochondrion
17. Water + (S)-Methylmalonic acid semialdehyde + Oxygen => Methylmalonic acid + Hydrogen peroxide; catalysed by Aldehyde oxidase (AOX1); in Mitochondrion
18. Methylmalonic acid => R-Methylmalonyl-CoA; in Mitochondrion
19. NAD + Water + (S)-Methylmalonic acid semialdehyde => Methylmalonic acid + NADH; catalysed by Aldehyde dehydrogenase, mitochondrial (ALDH2); EC 1.2.1.3; in Mitochondrion
20. 3-Methyl-2-oxovaleric acid + Thiamine pyrophosphate => Carbon dioxide + 2-Methyl-1-hydroxypropyl-ThPP; catalysed by 2-oxoisovalerate dehydrogenase (BCKDHB, BCKDHA); EC 1.2.4.4; in Mitochondrion
21. 2-Methyl-1-hydroxypropyl-ThPP => S-(2-Methylpropionyl)-dihydrolipoamide-E; in Mitochondrial Matrix
22. Coenzyme A + S-(2-Methylpropionyl)-dihydrolipoamide-E => Isobutyryl-CoA + Dihydrolipoamide; catalysed by Lipoamide acyltransferase component of branched-chain alpha-keto acid dehydrogenase complex, mitochondrial (DBT); EC 2.3.1.168; in Mitochondrion
23. Isobutyryl-CoA + electron-transfer flavoprotein => Reduced electron-transfer flavoprotein + Methacrylyl-CoA; catalysed by Short/branched chain specific acyl-CoA dehydrogenase, mitochondrial (ACADSB), Short-chain specific acyl-CoA dehydrogenase, mitochondrial (ACADS), Isobutyryl-CoA dehydrogenase, mitochondrial (ACAD8); EC 1.3.8.1; in Mitochondrion
24. Water + Methacrylyl-CoA => (S)-3-Hydroxyisobutyryl-CoA; catalysed by Enoyl-CoA hydratase, mitochondrial (ECHS1); EC 4.2.1.17; in Mitochondrion
25. Water + (S)-3-Hydroxyisobutyryl-CoA => Coenzyme A + (S)-3-Hydroxyisobutyric acid; catalysed by 3-hydroxyisobutyryl-CoA hydrolase, mitochondrial (HIBCH); EC 3.1.2.4; in Mitochondrion
26. NAD + (S)-3-Hydroxyisobutyric acid => (S)-Methylmalonic acid semialdehyde + Hydrogen Ion + NADH; catalysed by Enoyl-CoA hydratase, mitochondrial (ECHS1), 3-hydroxyisobutyrate dehydrogenase, mitochondrial (HIBADH); EC 1.1.1.31; in Mitochondrion
27. Isobutyryl-CoA + electron-transfer flavoprotein <=> Reduced electron-transfer flavoprotein + Methacrylyl-CoA; catalysed by Medium-chain specific acyl-CoA dehydrogenase, mitochondrial (ACADM); EC 1.3.8.7; in Mitochondrion
28. Dihydrolipoamide [Mitochondrion] + NAD [Mitochondrion] => Lipoamide [Mitochondrion] + NADH [Mitochondrial Matrix] + Hydrogen Ion [Mitochondrion]; catalysed by Dihydrolipoyl dehydrogenase E3 (DLD) in Mitochondrial Matrix; EC 1.8.1.4
29. Lipoamide => S-(2-Methylpropionyl)-dihydrolipoamide-E; catalysed by 2-oxoisovalerate dehydrogenase subunit beta, mitochondrial (BCKDHB), 2-oxoisovalerate dehydrogenase subunit alpha, mitochondrial (BCKDHA); EC 1.2.4.4; in Mitochondrial Matrix
30. Lipoamide + 2-Methyl-1-hydroxypropyl-ThPP => Thiamine pyrophosphate + S-(2-Methylbutanoyl)-dihydrolipoamide; catalysed by 2-oxoisovalerate dehydrogenase subunit beta, mitochondrial (BCKDHB), 2-oxoisovalerate dehydrogenase subunit alpha, mitochondrial (BCKDHA); EC 1.2.4.4; in Cytosol
31. Coenzyme A + S-(2-Methylbutanoyl)-dihydrolipoamide => 2-Methylbutyryl-CoA + Dihydrolipoamide; catalysed by Lipoamide acyltransferase component of branched-chain alpha-keto acid dehydrogenase complex, mitochondrial (DBT); EC 2.3.1.168; in Mitochondrion
32. 2-Methylbutyryl-CoA + electron-transfer flavoprotein => Tiglyl-CoA + Reduced electron-transfer flavoprotein; catalysed by Short/branched chain specific acyl-CoA dehydrogenase, mitochondrial (ACADSB), Short-chain specific acyl-CoA dehydrogenase, mitochondrial (ACADS); EC 1.3.8.1; in Mitochondrion
33. Water + Tiglyl-CoA => 2-Methyl-3-hydroxybutyryl-CoA; catalysed by Enoyl-CoA hydratase, mitochondrial (ECHS1); EC 4.2.1.17; in Mitochondrion
34. NAD + 2-Methyl-3-hydroxybutyryl-CoA <=> 2-Methylacetoacetyl-CoA + NADH; catalysed by 3-hydroxyacyl-CoA dehydrogenase type-2 (HSD17B10); in Mitochondrion
35. Coenzyme A + 2-Methylacetoacetyl-CoA => Propionyl-CoA + Acetyl-CoA; catalysed by 3-ketoacyl-CoA thiolase, mitochondrial (ACAA2); EC 2.3.1.16; in Mitochondrion
36. 2-Methylbutyryl-CoA + electron-transfer flavoprotein <=> Tiglyl-CoA + Reduced electron-transfer flavoprotein; catalysed by Medium-chain specific acyl-CoA dehydrogenase, mitochondrial (ACADM); EC 1.3.8.7; in Mitochondrion
37. α-Ketoisovaleric acid + Thiamine pyrophosphate => Carbon dioxide + 2-Methyl-1-hydroxypropyl-ThPP; catalysed by 2-oxoisovalerate dehydrogenase (BCKDHA, BCKDHB); EC 1.2.4.4; in Cytosol
38. Ketoleucine + Thiamine pyrophosphate => Carbon dioxide + 3-Methyl-1-hydroxybutyl-ThPP; catalysed by 2-oxoisovalerate dehydrogenase (BCKDHB, BCKDHA); EC 1.2.4.4; in Mitochondrion
39. 3-Methyl-1-hydroxybutyl-ThPP + 2-Methyl-1-hydroxypropyl-ThPP => Thiamine pyrophosphate; catalysed by 2-oxoisovalerate dehydrogenase subunit alpha, mitochondrial (BCKDHA), 2-oxoisovalerate dehydrogenase subunit beta, mitochondrial (BCKDHB); EC 1.2.4.4; in Mitochondrial Matrix
40. 3-Methyl-1-hydroxybutyl-ThPP + Lipoamide => S-(3-Methylbutanoyl)-dihydrolipoamide-E; catalysed by 2-oxoisovalerate dehydrogenase subunit alpha, mitochondrial (BCKDHA), 2-oxoisovalerate dehydrogenase subunit beta, mitochondrial (BCKDHB); EC 1.2.4.4; in Mitochondrial Matrix
41. S-(3-Methylbutanoyl)-dihydrolipoamide-E + Coenzyme A => Isovaleryl-CoA + Dihydrolipoamide; catalysed by Lipoamide acyltransferase component of branched-chain alpha-keto acid dehydrogenase complex, mitochondrial (DBT); EC 2.3.1.168; in Mitochondrion
42. electron-transfer flavoprotein + Isovaleryl-CoA => Reduced electron-transfer flavoprotein + 3-Methylcrotonyl-CoA; catalysed by Isovaleryl-CoA dehydrogenase, mitochondrial (IVD); EC 1.3.8.4; in Mitochondrion
43. electron-transfer flavoprotein + Isovaleryl-CoA <=> Reduced electron-transfer flavoprotein + 3-Methylcrotonyl-CoA; catalysed by Medium-chain specific acyl-CoA dehydrogenase, mitochondrial (ACADM); EC 1.3.8.7; in Mitochondrion

## Linked pathways
Pyrimidine Metabolism (SMP0000046) via (S)-beta-Aminoisobutyric acid; Citric Acid Cycle (SMP0000057) via Acetyl-CoA, Succinyl-CoA; Propanoate Metabolism (SMP0000016) via Propionyl-CoA

## Proteins
3-hydroxyisobutyrate dehydrogenase, mitochondrial (HIBADH, P31937); Enoyl-CoA hydratase, mitochondrial (ECHS1, P30084); Isovaleryl-CoA dehydrogenase, mitochondrial (IVD, P26440); Medium-chain specific acyl-CoA dehydrogenase, mitochondrial (ACADM, P11310); Short-chain specific acyl-CoA dehydrogenase, mitochondrial (ACADS, P16219); Aldehyde oxidase (AOX1, Q06278); 3-hydroxyacyl-CoA dehydrogenase type-2 (HSD17B10, Q99714); Short/branched chain specific acyl-CoA dehydrogenase, mitochondrial (ACADSB, P45954); Methylmalonate-semialdehyde dehydrogenase [acylating], mitochondrial (ALDH6A1, Q02252); Dihydrolipoyl dehydrogenase, mitochondrial (DLD, P09622); Aldehyde dehydrogenase, mitochondrial (ALDH2, P05091); Hydroxymethylglutaryl-CoA lyase, mitochondrial (HMGCL, P35914); Branched-chain-amino-acid aminotransferase, cytosolic (BCAT1, P54687); 2-oxoisovalerate dehydrogenase subunit alpha, mitochondrial (BCKDHA, P12694); 2-oxoisovalerate dehydrogenase subunit beta, mitochondrial (BCKDHB, P21953); 3-ketoacyl-CoA thiolase, mitochondrial (ACAA2, P42765); Hydroxymethylglutaryl-CoA synthase, mitochondrial (HMGCS2, P54868); Acetyl-CoA acetyltransferase, mitochondrial (ACAT1, P24752); Methylcrotonoyl-CoA carboxylase subunit alpha, mitochondrial (MCCC1, Q96RQ3); Methylcrotonoyl-CoA carboxylase beta chain, mitochondrial (MCCC2, Q9HCC0); 4-aminobutyrate aminotransferase, mitochondrial (ABAT, P80404); Propionyl-CoA carboxylase alpha chain, mitochondrial (PCCA, P05165); Propionyl-CoA carboxylase beta chain, mitochondrial (PCCB, P05166); Succinyl-CoA:3-ketoacid coenzyme A transferase 1, mitochondrial (OXCT1, P55809); 3-hydroxyisobutyryl-CoA hydrolase, mitochondrial (HIBCH, Q6NVY1); Isobutyryl-CoA dehydrogenase, mitochondrial (ACAD8, Q9UKU7); Methylglutaconyl-CoA hydratase, mitochondrial (AUH, Q13825); Lipoamide acyltransferase component of branched-chain alpha-keto acid dehydrogenase complex, mitochondrial (DBT, P11182)

## Metabolites
(S)-3-Hydroxyisobutyric acid; (S)-3-Hydroxyisobutyryl-CoA; (S)-Methylmalonic acid semialdehyde; (S)-beta-Aminoisobutyric acid; 2-Methyl-1-hydroxypropyl-ThPP; 2-Methyl-3-hydroxybutyryl-CoA; 2-Methylacetoacetyl-CoA; 2-Methylbutyryl-CoA; 3-Hydroxy-3-methylglutaryl-CoA; 3-Hydroxyisovaleryl-CoA; 3-Methyl-1-hydroxybutyl-ThPP; 3-Methyl-2-oxovaleric acid; 3-Methylcrotonyl-CoA; 3-Methylglutaconyl-CoA; Acetoacetic acid; Acetoacetyl-CoA; Acetyl-CoA; Adenosine diphosphate; Adenosine triphosphate; Carbon dioxide; Coenzyme A; Dihydrolipoamide; Hydrogen Ion; Hydrogen carbonate; Hydrogen peroxide; Isobutyryl-CoA; Isovaleryl-CoA; Ketoleucine; L-Glutamic acid; L-Isoleucine; L-Leucine; L-Valine; Lipoamide; Methacrylyl-CoA; Methylmalonic acid; NAD; NADH; Oxoglutaric acid; Oxygen; Phosphate; Propionyl-CoA; R-Methylmalonyl-CoA; Reduced electron-transfer flavoprotein; S-(2-Methylbutanoyl)-dihydrolipoamide; S-(2-Methylpropionyl)-dihydrolipoamide-E; S-(3-Methylbutanoyl)-dihydrolipoamide-E; S-Methylmalonyl-CoA; Succinic acid; Succinyl-CoA; Thiamine pyrophosphate; Tiglyl-CoA; Water; electron-transfer flavoprotein; α-Ketoisovaleric acid

## References
PMID 12112118, PMID 12872843, PMID 21104317, PMID 22326532, PMID 2365818, PMID 8651316, PMID 21844576, PMID 1420356, PMID 14702039, PMID 8406489, PMID 3693355, PMID 3278312, PMID 8617516, PMID 8440722

Pathway: 2-Methyl-3-hydroxybutyryl-CoA Dehydrogenase Deficiency (SMP0000137, PW000061)